Caption: Summary of the main metabolic markers’ changes in 3T3-L1 differentiating in LG-GAL condition compared to the HG condition. E and L surrounded letters stands, respectively, for early and late adipogenic phases. The filled arrow stands for a pathway that is higher in the LG-GAL condition compared to the HG condition. A discontinued arrow stands for a pathway that is lower in LG-GAL condition compared to the HG. Condition. IC and EC stand, respectively, for intracellular and extracellular media.
Paper: Investigation of Mitochondrial Adaptations to Modulation of Carbohydrate Supply during Adipogenesis of 3T3-L1 Cells by Targeted 1H-NMR Spectroscopy. Manon Delcourt, et al. Biomolecules. 2021 May;11(5):662. PMC8146760, F7
Pathway figure: Investigation of Mitochondrial Adaptations to Modulation of Carbohydrate Supply during Adipogenesis of 3T3-L1 Cells by Targeted 1H-NMR Spectroscopy
